glycerol degradation I

Organism: Homo sapiens
Source: HumanCyc (Pathway Commons 12) PWY-4261

Steps in order:

1. glycerol + ATP → sn-glycerol-3-phosphate + ADP + H+
Inputs: glycerol + ATP
Outputs: sn-glycerol-3-phosphate + ADP + H+
Location: cytosol
Catalysed by: Putative glycerol kinase 5 (GK5) | GK 2 (GK2) [mitochondrial outer membrane] | GK 3 (GK3) [mitochondrial outer membrane] | glycerol kinase | GK [mitochondrial outer membrane] (EC 2.7.1.30)
Followed by: step 2

2. sn-glycerol-3-phosphate + an ubiquinone → dihydroxyacetone phosphate + an ubiquinol
Inputs: sn-glycerol-3-phosphate [cytosol] + UQ
Outputs: UQH2 + dihydroxyacetone phosphate [cytosol]
Catalysed by: glycerol 3 phosphate dehydrogenase mitochondrial precursor (EC 1.1.5.3)
Where:
  UQ = ubiquinones
  UQH2 = ubiquinol

Participating genes (6): GK, GK2, GK3, GK5, glycerol 3 phosphate dehydrogenase mitochondrial precursor, glycerol kinase